Curated chemical-gene interactions, Comparative Toxicogenomics Database (part 3 of 8)
Organism: Bos taurus

- [CYP1A1 protein affects the susceptibility to the compound] which affects the expression of E2F8 mRNA (PMID 38834875)
- [CYP1A1 protein affects the susceptibility to the compound] which affects the expression of EBF4 mRNA (PMID 38834875)
- [CYP1A1 protein affects the susceptibility to the compound] which affects the expression of ECM1 mRNA (PMID 38834875)
- [CYP1A1 protein affects the susceptibility to the compound] which affects the expression of EDARADD mRNA (PMID 38834875)
- [CYP1A1 protein affects the susceptibility to the compound] which affects the expression of EDN1 mRNA (PMID 38834875)
- [CYP1A1 protein affects the susceptibility to the compound] which affects the expression of EEA1 mRNA (PMID 38834875)
- [CYP1A1 protein affects the susceptibility to the compound] which affects the expression of EEFSEC mRNA (PMID 38834875)
- [CYP1A1 protein affects the susceptibility to the compound] which affects the expression of EGFL7 mRNA (PMID 38834875)
- [CYP1A1 protein affects the susceptibility to the compound] which affects the expression of EGLN3 mRNA (PMID 38834875)
- [CYP1A1 protein affects the susceptibility to the compound] which affects the expression of EHD3 mRNA (PMID 38834875)
- [CYP1A1 protein affects the susceptibility to the compound] which affects the expression of EHF mRNA (PMID 38834875)
- [CYP1A1 protein affects the susceptibility to the compound] which affects the expression of EHHADH mRNA (PMID 38834875)
- [CYP1A1 protein affects the susceptibility to the compound] which affects the expression of EID1 mRNA (PMID 38834875)
- [CYP1A1 protein affects the susceptibility to the compound] which affects the expression of EIF2AK2 mRNA (PMID 38834875)
- [CYP1A1 protein affects the susceptibility to the compound] which affects the expression of EIF4E2 mRNA (PMID 38834875)
- [CYP1A1 protein affects the susceptibility to the compound] which affects the expression of EIF4EBP2 mRNA (PMID 38834875)
- [CYP1A1 protein affects the susceptibility to the compound] which affects the expression of EIF4ENIF1 mRNA (PMID 38834875)
- [CYP1A1 protein affects the susceptibility to the compound] which affects the expression of EIF4G1 mRNA (PMID 38834875)
- [CYP1A1 protein affects the susceptibility to the compound] which affects the expression of EIF4G2 mRNA (PMID 38834875)
- [CYP1A1 protein affects the susceptibility to the compound] which affects the expression of EIF5A2 mRNA (PMID 38834875)
- [CYP1A1 protein affects the susceptibility to the compound] which affects the expression of ELMO3 mRNA (PMID 38834875)
- [CYP1A1 protein affects the susceptibility to the compound] which affects the expression of ELOA mRNA (PMID 38834875)
- [CYP1A1 protein affects the susceptibility to the compound] which affects the expression of ELOF1 mRNA (PMID 38834875)
- [CYP1A1 protein affects the susceptibility to the compound] which affects the expression of ELOVL3 mRNA (PMID 38834875)
- [CYP1A1 protein affects the susceptibility to the compound] which affects the expression of ELOVL4 mRNA (PMID 38834875)
- [CYP1A1 protein affects the susceptibility to the compound] which affects the expression of EMB mRNA (PMID 38834875)
- [CYP1A1 protein affects the susceptibility to the compound] which affects the expression of EMILIN2 mRNA (PMID 38834875)
- [CYP1A1 protein affects the susceptibility to the compound] which affects the expression of EML4 mRNA (PMID 38834875)
- [CYP1A1 protein affects the susceptibility to the compound] which affects the expression of ENAH mRNA (PMID 38834875)
- [CYP1A1 protein affects the susceptibility to the compound] which affects the expression of ENC1 mRNA (PMID 38834875)
- [CYP1A1 protein affects the susceptibility to the compound] which affects the expression of ENO1 mRNA (PMID 38834875)
- [CYP1A1 protein affects the susceptibility to the compound] which affects the expression of ENTPD2 mRNA (PMID 38834875)
- [CYP1A1 protein affects the susceptibility to the compound] which affects the expression of ENTREP1 mRNA (PMID 38834875)
- [CYP1A1 protein affects the susceptibility to the compound] which affects the expression of EP300 mRNA (PMID 38834875)
- [CYP1A1 protein affects the susceptibility to the compound] which affects the expression of EPB41L2 mRNA (PMID 38834875)
- [CYP1A1 protein affects the susceptibility to the compound] which affects the expression of EPB41L5 mRNA (PMID 38834875)
- [CYP1A1 protein affects the susceptibility to the compound] which affects the expression of EPB41 mRNA (PMID 38834875)
- [CYP1A1 protein affects the susceptibility to the compound] which affects the expression of EPG5 mRNA (PMID 38834875)
- [CYP1A1 protein affects the susceptibility to the compound] which affects the expression of EPHA4 mRNA (PMID 38834875)
- [CYP1A1 protein affects the susceptibility to the compound] which affects the expression of EPS15 mRNA (PMID 38834875)
- [CYP1A1 protein affects the susceptibility to the compound] which affects the expression of EPS8 mRNA (PMID 38834875)
- [CYP1A1 protein affects the susceptibility to the compound] which affects the expression of EPSTI1 mRNA (PMID 38834875)
- [CYP1A1 protein affects the susceptibility to the compound] which affects the expression of ERC1 mRNA (PMID 38834875)
- [CYP1A1 protein affects the susceptibility to the compound] which affects the expression of ERI3 mRNA (PMID 38834875)
- [CYP1A1 protein affects the susceptibility to the compound] which affects the expression of ERICH1 mRNA (PMID 38834875)
- [CYP1A1 protein affects the susceptibility to the compound] which affects the expression of ERICH5 mRNA (PMID 38834875)
- [CYP1A1 protein affects the susceptibility to the compound] which affects the expression of ERLEC1 mRNA (PMID 38834875)
- [CYP1A1 protein affects the susceptibility to the compound] which affects the expression of ESCO1 mRNA (PMID 38834875)
- [CYP1A1 protein affects the susceptibility to the compound] which affects the expression of ESF1 mRNA (PMID 38834875)
- [CYP1A1 protein affects the susceptibility to the compound] which affects the expression of ESM1 mRNA (PMID 38834875)
- [CYP1A1 protein affects the susceptibility to the compound] which affects the expression of ETS1 mRNA (PMID 38834875)
- [CYP1A1 protein affects the susceptibility to the compound] which affects the expression of ETV1 mRNA (PMID 38834875)
- [CYP1A1 protein affects the susceptibility to the compound] which affects the expression of ETV3 mRNA (PMID 38834875)
- [CYP1A1 protein affects the susceptibility to the compound] which affects the expression of EVA1C mRNA (PMID 38834875)
- [CYP1A1 protein affects the susceptibility to the compound] which affects the expression of EVC2 mRNA (PMID 38834875)
- [CYP1A1 protein affects the susceptibility to the compound] which affects the expression of EVI5L mRNA (PMID 38834875)
- [CYP1A1 protein affects the susceptibility to the compound] which affects the expression of EVI5 mRNA (PMID 38834875)
- [CYP1A1 protein affects the susceptibility to the compound] which affects the expression of EXOC5 mRNA (PMID 38834875)
- [CYP1A1 protein affects the susceptibility to the compound] which affects the expression of F2RL1 mRNA (PMID 38834875)
- [CYP1A1 protein affects the susceptibility to the compound] which affects the expression of F2RL2 mRNA (PMID 38834875)
- [CYP1A1 protein affects the susceptibility to the compound] which affects the expression of FABP12 mRNA (PMID 38834875)
- [CYP1A1 protein affects the susceptibility to the compound] which affects the expression of FABP3 mRNA (PMID 38834875)
- [CYP1A1 protein affects the susceptibility to the compound] which affects the expression of FABP5 mRNA (PMID 38834875)
- [CYP1A1 protein affects the susceptibility to the compound] which affects the expression of FAF2 mRNA (PMID 38834875)
- [CYP1A1 protein affects the susceptibility to the compound] which affects the expression of FAH mRNA (PMID 38834875)
- [CYP1A1 protein affects the susceptibility to the compound] which affects the expression of FAM114A1 mRNA (PMID 38834875)
- [CYP1A1 protein affects the susceptibility to the compound] which affects the expression of FAM13B mRNA (PMID 38834875)
- [CYP1A1 protein affects the susceptibility to the compound] which affects the expression of FAM13C mRNA (PMID 38834875)
- [CYP1A1 protein affects the susceptibility to the compound] which affects the expression of FAM161B mRNA (PMID 38834875)
- [CYP1A1 protein affects the susceptibility to the compound] which affects the expression of FAM162A mRNA (PMID 38834875)
- [CYP1A1 protein affects the susceptibility to the compound] which affects the expression of FAM172A mRNA (PMID 38834875)
- [CYP1A1 protein affects the susceptibility to the compound] which affects the expression of FAM174B mRNA (PMID 38834875)
- [CYP1A1 protein affects the susceptibility to the compound] which affects the expression of FAM20C mRNA (PMID 38834875)
- [CYP1A1 protein affects the susceptibility to the compound] which affects the expression of FAM210A mRNA (PMID 38834875)
- [CYP1A1 protein affects the susceptibility to the compound] which affects the expression of FAM229A mRNA (PMID 38834875)
- [CYP1A1 protein affects the susceptibility to the compound] which affects the expression of FAM241A mRNA (PMID 38834875)
- [CYP1A1 protein affects the susceptibility to the compound] which affects the expression of FAM76A mRNA (PMID 38834875)
- [CYP1A1 protein affects the susceptibility to the compound] which affects the expression of FAM76B mRNA (PMID 38834875)
- [CYP1A1 protein affects the susceptibility to the compound] which affects the expression of FAM83A mRNA (PMID 38834875)
- [CYP1A1 protein affects the susceptibility to the compound] which affects the expression of FAM8A1 mRNA (PMID 38834875)
- [CYP1A1 protein affects the susceptibility to the compound] which affects the expression of FBLN7 mRNA (PMID 38834875)
- [CYP1A1 protein affects the susceptibility to the compound] which affects the expression of FBXL17 mRNA (PMID 38834875)
- [CYP1A1 protein affects the susceptibility to the compound] which affects the expression of FBXL6 mRNA (PMID 38834875)
- [CYP1A1 protein affects the susceptibility to the compound] which affects the expression of FBXO34 mRNA (PMID 38834875)
- [CYP1A1 protein affects the susceptibility to the compound] which affects the expression of FBXO44 mRNA (PMID 38834875)
- [CYP1A1 protein affects the susceptibility to the compound] which affects the expression of FBXO45 mRNA (PMID 38834875)
- [CYP1A1 protein affects the susceptibility to the compound] which affects the expression of FCGBP mRNA (PMID 38834875)
- [CYP1A1 protein affects the susceptibility to the compound] which affects the expression of FCGR1A mRNA (PMID 38834875)
- [CYP1A1 protein affects the susceptibility to the compound] which affects the expression of FCHO1 mRNA (PMID 38834875)
- [CYP1A1 protein affects the susceptibility to the compound] which affects the expression of FERMT3 mRNA (PMID 38834875)
- [CYP1A1 protein affects the susceptibility to the compound] which affects the expression of FGD4 mRNA (PMID 38834875)
- [CYP1A1 protein affects the susceptibility to the compound] which affects the expression of FGFR1 mRNA (PMID 38834875)
- [CYP1A1 protein affects the susceptibility to the compound] which affects the expression of FGFR1OP2 mRNA (PMID 38834875)
- [CYP1A1 protein affects the susceptibility to the compound] which affects the expression of FILIP1L mRNA (PMID 38834875)
- [CYP1A1 protein affects the susceptibility to the compound] which affects the expression of FIS1 mRNA (PMID 38834875)
- [CYP1A1 protein affects the susceptibility to the compound] which affects the expression of FKBP15 mRNA (PMID 38834875)
- [CYP1A1 protein affects the susceptibility to the compound] which affects the expression of FKBP8 mRNA (PMID 38834875)
- [CYP1A1 protein affects the susceptibility to the compound] which affects the expression of FLI1 mRNA (PMID 38834875)
- [CYP1A1 protein affects the susceptibility to the compound] which affects the expression of FLOT1 mRNA (PMID 38834875)
- [CYP1A1 protein affects the susceptibility to the compound] which affects the expression of FLRT3 mRNA (PMID 38834875)
- [CYP1A1 protein affects the susceptibility to the compound] which affects the expression of FLT1 mRNA (PMID 38834875)
- [CYP1A1 protein affects the susceptibility to the compound] which affects the expression of FN1 mRNA (PMID 38834875)
- [CYP1A1 protein affects the susceptibility to the compound] which affects the expression of FNBP1L mRNA (PMID 38834875)
- [CYP1A1 protein affects the susceptibility to the compound] which affects the expression of FNBP4 mRNA (PMID 38834875)
- [CYP1A1 protein affects the susceptibility to the compound] which affects the expression of FNIP1 mRNA (PMID 38834875)
- [CYP1A1 protein affects the susceptibility to the compound] which affects the expression of FOXF2 mRNA (PMID 38834875)
- [CYP1A1 protein affects the susceptibility to the compound] which affects the expression of FOXO1 mRNA (PMID 38834875)
- [CYP1A1 protein affects the susceptibility to the compound] which affects the expression of FRG1 mRNA (PMID 38834875)
- [CYP1A1 protein affects the susceptibility to the compound] which affects the expression of FST mRNA (PMID 38834875)
- [CYP1A1 protein affects the susceptibility to the compound] which affects the expression of FTSJ3 mRNA (PMID 38834875)
- [CYP1A1 protein affects the susceptibility to the compound] which affects the expression of FUNDC1 mRNA (PMID 38834875)
- [CYP1A1 protein affects the susceptibility to the compound] which affects the expression of FXR1 mRNA (PMID 38834875)
- [CYP1A1 protein affects the susceptibility to the compound] which affects the expression of FYTTD1 mRNA (PMID 38834875)
- [CYP1A1 protein affects the susceptibility to the compound] which affects the expression of G3BP2 mRNA (PMID 38834875)
- [CYP1A1 protein affects the susceptibility to the compound] which affects the expression of GABARAPL1 mRNA (PMID 38834875)
- [CYP1A1 protein affects the susceptibility to the compound] which affects the expression of GABARAP mRNA (PMID 38834875)
- [CYP1A1 protein affects the susceptibility to the compound] which affects the expression of GALNT7 mRNA (PMID 38834875)
- [CYP1A1 protein affects the susceptibility to the compound] which affects the expression of GAPDH mRNA (PMID 38834875)
- [CYP1A1 protein affects the susceptibility to the compound] which affects the expression of GAS2L3 mRNA (PMID 38834875)
- [CYP1A1 protein affects the susceptibility to the compound] which affects the expression of GAS6 mRNA (PMID 38834875)
- [CYP1A1 protein affects the susceptibility to the compound] which affects the expression of GAS7 mRNA (PMID 38834875)
- [CYP1A1 protein affects the susceptibility to the compound] which affects the expression of GATA4 mRNA (PMID 38834875)
- [CYP1A1 protein affects the susceptibility to the compound] which affects the expression of GATD1 mRNA (PMID 38834875)
- [CYP1A1 protein affects the susceptibility to the compound] which affects the expression of GCC2 mRNA (PMID 38834875)
- [CYP1A1 protein affects the susceptibility to the compound] which affects the expression of GCFC2 mRNA (PMID 38834875)
- [CYP1A1 protein affects the susceptibility to the compound] which affects the expression of GCN1 mRNA (PMID 38834875)
- [CYP1A1 protein affects the susceptibility to the compound] which affects the expression of GCNT3 mRNA (PMID 38834875)
- [CYP1A1 protein affects the susceptibility to the compound] which affects the expression of GEMIN5 mRNA (PMID 38834875)
- [CYP1A1 protein affects the susceptibility to the compound] which affects the expression of GEMIN8 mRNA (PMID 38834875)
- [CYP1A1 protein affects the susceptibility to the compound] which affects the expression of GEM mRNA (PMID 38834875)
- [CYP1A1 protein affects the susceptibility to the compound] which affects the expression of GFPT2 mRNA (PMID 38834875)
- [CYP1A1 protein affects the susceptibility to the compound] which affects the expression of GFUS mRNA (PMID 38834875)
- [CYP1A1 protein affects the susceptibility to the compound] which affects the expression of GGTA1 mRNA (PMID 38834875)
- [CYP1A1 protein affects the susceptibility to the compound] which affects the expression of GIMAP5 mRNA (PMID 38834875)
- [CYP1A1 protein affects the susceptibility to the compound] which affects the expression of GJB6 mRNA (PMID 38834875)
- [CYP1A1 protein affects the susceptibility to the compound] which affects the expression of GLB1 mRNA (PMID 38834875)
- [CYP1A1 protein affects the susceptibility to the compound] which affects the expression of GLCCI1 mRNA (PMID 38834875)
- [CYP1A1 protein affects the susceptibility to the compound] which affects the expression of GLI1 mRNA (PMID 38834875)
- [CYP1A1 protein affects the susceptibility to the compound] which affects the expression of GLI3 mRNA (PMID 38834875)
- [CYP1A1 protein affects the susceptibility to the compound] which affects the expression of GLYCTK mRNA (PMID 38834875)
- [CYP1A1 protein affects the susceptibility to the compound] which affects the expression of GMFB mRNA (PMID 38834875)
- [CYP1A1 protein affects the susceptibility to the compound] which affects the expression of GNB1L mRNA (PMID 38834875)
- [CYP1A1 protein affects the susceptibility to the compound] which affects the expression of GNB4 mRNA (PMID 38834875)
- [CYP1A1 protein affects the susceptibility to the compound] which affects the expression of GOLGA4 mRNA (PMID 38834875)
- [CYP1A1 protein affects the susceptibility to the compound] which affects the expression of GOLGB1 mRNA (PMID 38834875)
- [CYP1A1 protein affects the susceptibility to the compound] which affects the expression of GOLM1 mRNA (PMID 38834875)
- [CYP1A1 protein affects the susceptibility to the compound] which affects the expression of GOPC mRNA (PMID 38834875)
- [CYP1A1 protein affects the susceptibility to the compound] which affects the expression of GPATCH11 mRNA (PMID 38834875)
- [CYP1A1 protein affects the susceptibility to the compound] which affects the expression of GPATCH8 mRNA (PMID 38834875)
- [CYP1A1 protein affects the susceptibility to the compound] which affects the expression of GPC4 mRNA (PMID 38834875)
- [CYP1A1 protein affects the susceptibility to the compound] which affects the expression of GPCPD1 mRNA (PMID 38834875)
- [CYP1A1 protein affects the susceptibility to the compound] which affects the expression of GRIFIN mRNA (PMID 38834875)
- [CYP1A1 protein affects the susceptibility to the compound] which affects the expression of GRK5 mRNA (PMID 38834875)
- [CYP1A1 protein affects the susceptibility to the compound] which affects the expression of GSDMD mRNA (PMID 38834875)
- [CYP1A1 protein affects the susceptibility to the compound] which affects the expression of GSPT1 mRNA (PMID 38834875)
- [CYP1A1 protein affects the susceptibility to the compound] which affects the expression of GSS mRNA (PMID 38834875)
- [CYP1A1 protein affects the susceptibility to the compound] which affects the expression of GSTA2 mRNA (PMID 38834875)
- [CYP1A1 protein affects the susceptibility to the compound] which affects the expression of GSTM3 mRNA (PMID 38834875)
- [CYP1A1 protein affects the susceptibility to the compound] which affects the expression of GSTP1 mRNA (PMID 38834875)
- [CYP1A1 protein affects the susceptibility to the compound] which affects the expression of GTF2IRD1 mRNA (PMID 38834875)
- [CYP1A1 protein affects the susceptibility to the compound] which affects the expression of GTF3C3 mRNA (PMID 38834875)
- [CYP1A1 protein affects the susceptibility to the compound] which affects the expression of GTPBP4 mRNA (PMID 38834875)
- [CYP1A1 protein affects the susceptibility to the compound] which affects the expression of GXYLT1 mRNA (PMID 38834875)
- [CYP1A1 protein affects the susceptibility to the compound] which affects the expression of H1-10 mRNA (PMID 38834875)
- [CYP1A1 protein affects the susceptibility to the compound] which affects the expression of H1-4 mRNA (PMID 38834875)
- [CYP1A1 protein affects the susceptibility to the compound] which affects the expression of HACD3 mRNA (PMID 38834875)
- [CYP1A1 protein affects the susceptibility to the compound] which affects the expression of HAND1 mRNA (PMID 38834875)
- [CYP1A1 protein affects the susceptibility to the compound] which affects the expression of HAUS3 mRNA (PMID 38834875)
- [CYP1A1 protein affects the susceptibility to the compound] which affects the expression of HBEGF mRNA (PMID 38834875)
- [CYP1A1 protein affects the susceptibility to the compound] which affects the expression of HCFC1R1 mRNA (PMID 38834875)
- [CYP1A1 protein affects the susceptibility to the compound] which affects the expression of HCFC2 mRNA (PMID 38834875)
- [CYP1A1 protein affects the susceptibility to the compound] which affects the expression of HCN4 mRNA (PMID 38834875)
- [CYP1A1 protein affects the susceptibility to the compound] which affects the expression of HDAC11 mRNA (PMID 38834875)
- [CYP1A1 protein affects the susceptibility to the compound] which affects the expression of HEATR5B mRNA (PMID 38834875)
- [CYP1A1 protein affects the susceptibility to the compound] which affects the expression of HECTD1 mRNA (PMID 38834875)
- [CYP1A1 protein affects the susceptibility to the compound] which affects the expression of HERC3 mRNA (PMID 38834875)
- [CYP1A1 protein affects the susceptibility to the compound] which affects the expression of HERC5 mRNA (PMID 38834875)
- [CYP1A1 protein affects the susceptibility to the compound] which affects the expression of HGFAC mRNA (PMID 38834875)
- [CYP1A1 protein affects the susceptibility to the compound] which affects the expression of HHEX mRNA (PMID 38834875)
- [CYP1A1 protein affects the susceptibility to the compound] which affects the expression of HIPK2 mRNA (PMID 38834875)
- [CYP1A1 protein affects the susceptibility to the compound] which affects the expression of HIRIP3 mRNA (PMID 38834875)
- [CYP1A1 protein affects the susceptibility to the compound] which affects the expression of HLA-DRA mRNA (PMID 38834875)
- [CYP1A1 protein affects the susceptibility to the compound] which affects the expression of HLTF mRNA (PMID 38834875)
- [CYP1A1 protein affects the susceptibility to the compound] which affects the expression of HMBOX1 mRNA (PMID 38834875)
- [CYP1A1 protein affects the susceptibility to the compound] which affects the expression of HMGB2 mRNA (PMID 38834875)
- [CYP1A1 protein affects the susceptibility to the compound] which affects the expression of HMGN5 mRNA (PMID 38834875)
- [CYP1A1 protein affects the susceptibility to the compound] which affects the expression of HOOK1 mRNA (PMID 38834875)
- [CYP1A1 protein affects the susceptibility to the compound] which affects the expression of HOOK3 mRNA (PMID 38834875)
- [CYP1A1 protein affects the susceptibility to the compound] which affects the expression of HOXA5 mRNA (PMID 38834875)
- [CYP1A1 protein affects the susceptibility to the compound] which affects the expression of HOXA9 mRNA (PMID 38834875)
- [CYP1A1 protein affects the susceptibility to the compound] which affects the expression of HPS5 mRNA (PMID 38834875)
- [CYP1A1 protein affects the susceptibility to the compound] which affects the expression of HSD17B12 mRNA (PMID 38834875)
- [CYP1A1 protein affects the susceptibility to the compound] which affects the expression of HSPA12B mRNA (PMID 38834875)
- [CYP1A1 protein affects the susceptibility to the compound] which affects the expression of HSPA4L mRNA (PMID 38834875)
- [CYP1A1 protein affects the susceptibility to the compound] which affects the expression of HSPB1 mRNA (PMID 38834875)
- [CYP1A1 protein affects the susceptibility to the compound] which affects the expression of HSPB6 mRNA (PMID 38834875)
- [CYP1A1 protein affects the susceptibility to the compound] which affects the expression of HSPB7 mRNA (PMID 38834875)
- [CYP1A1 protein affects the susceptibility to the compound] which affects the expression of HSPB8 mRNA (PMID 38834875)
- [CYP1A1 protein affects the susceptibility to the compound] which affects the expression of HSPD1 mRNA (PMID 38834875)
- [CYP1A1 protein affects the susceptibility to the compound] which affects the expression of HTRA3 mRNA (PMID 38834875)
- [CYP1A1 protein affects the susceptibility to the compound] which affects the expression of HYCC1 mRNA (PMID 38834875)
- [CYP1A1 protein affects the susceptibility to the compound] which affects the expression of HYCC2 mRNA (PMID 38834875)
- [CYP1A1 protein affects the susceptibility to the compound] which affects the expression of ICAM1 mRNA (PMID 38834875)
- [CYP1A1 protein affects the susceptibility to the compound] which affects the expression of ICE2 mRNA (PMID 38834875)
- [CYP1A1 protein affects the susceptibility to the compound] which affects the expression of ID1 mRNA (PMID 38834875)
- [CYP1A1 protein affects the susceptibility to the compound] which affects the expression of ID3 mRNA (PMID 38834875)
- [CYP1A1 protein affects the susceptibility to the compound] which affects the expression of IFI30 mRNA (PMID 38834875)
- [CYP1A1 protein affects the susceptibility to the compound] which affects the expression of IFI35 mRNA (PMID 38834875)
- [CYP1A1 protein affects the susceptibility to the compound] which affects the expression of IFIH1 mRNA (PMID 38834875)
- [CYP1A1 protein affects the susceptibility to the compound] which affects the expression of IFT43 mRNA (PMID 38834875)
- [CYP1A1 protein affects the susceptibility to the compound] which affects the expression of IFT81 mRNA (PMID 38834875)
- [CYP1A1 protein affects the susceptibility to the compound] which affects the expression of IGF2 mRNA (PMID 38834875)
- [CYP1A1 protein affects the susceptibility to the compound] which affects the expression of IGFBP3 mRNA (PMID 38834875)
- [CYP1A1 protein affects the susceptibility to the compound] which affects the expression of IGSF3 mRNA (PMID 38834875)
- [CYP1A1 protein affects the susceptibility to the compound] which affects the expression of IGSF5 mRNA (PMID 38834875)
- [CYP1A1 protein affects the susceptibility to the compound] which affects the expression of IGSF8 mRNA (PMID 38834875)
- [CYP1A1 protein affects the susceptibility to the compound] which affects the expression of IL1RN mRNA (PMID 38834875)
- [CYP1A1 protein affects the susceptibility to the compound] which affects the expression of IL20RA mRNA (PMID 38834875)
- [CYP1A1 protein affects the susceptibility to the compound] which affects the expression of IL20RB mRNA (PMID 38834875)
- [CYP1A1 protein affects the susceptibility to the compound] which affects the expression of IL22RA1 mRNA (PMID 38834875)
- [CYP1A1 protein affects the susceptibility to the compound] which affects the expression of IL6 mRNA (PMID 38834875)
- [CYP1A1 protein affects the susceptibility to the compound] which affects the expression of IL6R mRNA (PMID 38834875)
- [CYP1A1 protein affects the susceptibility to the compound] which affects the expression of IL6ST mRNA (PMID 38834875)
- [CYP1A1 protein affects the susceptibility to the compound] which affects the expression of IL7R mRNA (PMID 38834875)
- [CYP1A1 protein affects the susceptibility to the compound] which affects the expression of ILF3 mRNA (PMID 38834875)
- [CYP1A1 protein affects the susceptibility to the compound] which affects the expression of ILK mRNA (PMID 38834875)
- [CYP1A1 protein affects the susceptibility to the compound] which affects the expression of INA mRNA (PMID 38834875)
- [CYP1A1 protein affects the susceptibility to the compound] which affects the expression of INHBB mRNA (PMID 38834875)
- [CYP1A1 protein affects the susceptibility to the compound] which affects the expression of INIP mRNA (PMID 38834875)
- [CYP1A1 protein affects the susceptibility to the compound] which affects the expression of INKA2 mRNA (PMID 38834875)
- [CYP1A1 protein affects the susceptibility to the compound] which affects the expression of INO80D mRNA (PMID 38834875)
- [CYP1A1 protein affects the susceptibility to the compound] which affects the expression of INPP5D mRNA (PMID 38834875)
- [CYP1A1 protein affects the susceptibility to the compound] which affects the expression of INTS6 mRNA (PMID 38834875)
- [CYP1A1 protein affects the susceptibility to the compound] which affects the expression of INVS mRNA (PMID 38834875)
- [CYP1A1 protein affects the susceptibility to the compound] which affects the expression of IPMK mRNA (PMID 38834875)
- [CYP1A1 protein affects the susceptibility to the compound] which affects the expression of IPO7 mRNA (PMID 38834875)
- [CYP1A1 protein affects the susceptibility to the compound] which affects the expression of IQGAP1 mRNA (PMID 38834875)
- [CYP1A1 protein affects the susceptibility to the compound] which affects the expression of IQGAP3 mRNA (PMID 38834875)
- [CYP1A1 protein affects the susceptibility to the compound] which affects the expression of ISL1 mRNA (PMID 38834875)
- [CYP1A1 protein affects the susceptibility to the compound] which affects the expression of ISOC2 mRNA (PMID 38834875)
- [CYP1A1 protein affects the susceptibility to the compound] which affects the expression of ISYNA1 mRNA (PMID 38834875)
- [CYP1A1 protein affects the susceptibility to the compound] which affects the expression of ITCH mRNA (PMID 38834875)

Compound: Aflatoxin B1 (MeSH D016604)
